Type: protein
Organism: Homo sapiens

Targets:
[this protein] up-regulates the quantity of Angiotensin-2 (indirect). PMID 30127878
[this protein] increases the expression of BGLAP by transcriptional regulation (indirect). PMID 20359165
[this protein] increases the expression of COL1A1 by transcriptional regulation (indirect). PMID 20359165
[this protein] increases the expression of COL1A2 by transcriptional regulation (indirect). PMID 20359165
[this protein] increases the expression of SPARC by transcriptional regulation (indirect). PMID 20359165
[this protein] increases the expression of SPP1 by transcriptional regulation (indirect). PMID 20359165

Regulator: SMOC1
Identifier: Q9H4F8
Protein name: SPARC-related modular calcium-binding protein 1